An enzyme

The enzyme described above: Transferred to 2.5.1.6
EC 2.4.2.13
Class: Transferases > Glycosyltransferases > Pentosyltransferases

## Comment
* Transferred entry: now EC 2.5.1.6 methionine adenosyltransferase

## History
* EC 2.4.2.13 created 1961, deleted 1965
